Data on one enzyme class from the literature (BRENDA)
Reaction: (2E,6E)-farnesyl diphosphate = (+)-beta-caryophyllene + diphosphate
Natural substrates and products in Citrus sinensis: (2E,6E)-farnesyl diphosphate -> (+)-beta-caryophyllene + diphosphate [Alquezar 2017]
Substrates and products in Citrus sinensis: GC-MS analysis is used for compound identification [Alquezar 2017]
Metals and ions in Citrus sinensis: Mg2+ (required, interaction between Mg2+ atoms and binding residues, structure overview) [Alquezar 2017]
Function in Citrus sinensis: evolution (the enzyme belongs to the terpene synthase (TPS) family) [Alquezar 2017]; three-dimensional structure homology modelling using the crystal structure of the delta-cadinene synthase from Gossypium. The functional C-terminal domain consists of 14 alpha-helices forming a central cavity and the amino terminal domain formed by two 10 antiparallel alpha-helices. The aspartate-rich motifs DDXXD (located on helix-alpha-13) and NSE/DTE motif (located helix alpha-20) are both involved in binding a trio of divalent magnesium ions, co-orientated to the catalytic pocket [Alquezar 2017]; three-dmensional structure homology modelling using the crystal structure of the delta-cadinene synthase from Gossypium. The functional C-terminal domain consists of 14 alpha-helices forming a central cavity and the amino terminal domain formed by two 10 antiparallel alpha-helices. The aspartate-rich motifs DDXXD (located on helix-alpha-13) and NSE/DTE motif (located helix alpha-20) are both involved in binding a trio of divalent magnesium ions, co-orientated to the catalytic pocket [Alquezar 2017]
Source tissue in Citrus sinensis: flower [Alquezar 2017]; leaf [Alquezar 2017]; in orange tissues, the sesquiterpene profile is qualitatively rich. Overall, up to 25 sesquiterpenes are identified in total, overview. Small amounts of beta-caryophyllene are detected in all samples, while alpha-copaene, beta-elemene, alpha-humulene, and alpha-selinene are emitted by all tissues except young leaves. Beside this, each tissue shows a characteristic sesquiterpene emission profile. Major sesquiterpenes emitted by adult leaves are beta-elemene and beta-caryophyllene, while flowers emit nerolidol, absent from most tissues analyzed. In fruit tissues, valencene emission contributes greatly to total emitted volatiles, in much more extent in peel than in pulp [Alquezar 2017]; in orange tissues, the sesquiterpene profile is qualitatively rich. Overall, up to 25 sesquiterpenes are identified in total, overview. Small amounts of beta-caryophyllene are detected in all samples, while alpha-copaene, beta-elemene, alpha-humulene, and alpha-selinene are emitted by all tissues except young leaves. Beside this, each tissue shows a characteristic sesquiterpene emission profile. Major sesquiterpenes emitted by adult leaves are beta-elemene and beta-caryophyllene, while flowers emitt nerolidol, absent from most tissues analyzed. In fruit tissues, valencene emission contributes greatly to total emitted volatiles, in much more extent in peel than in pulp [Alquezar 2017]
Variants in Citrus sinensis: A256E (site-directed mutagenesis of an alpha-helix residue disturbs the facing of the N-terminal loop) [Alquezar 2017]; D319G (site-directed mutagenesis, the mutation prevents the interaction of this residue with one of the Mg2+ atoms) [Alquezar 2017]; E41D (site-directed mutagenesis of an alpha-helix residue facing the N-terminal loop, the mutation can compensate the structural difference between enzymes CsSesquiTPS7 and CsSesquiTPS6b, both producing beta-caryophyllene and alpha-humulene) [Alquezar 2017]; I260R (site-directed mutagenesis of an alpha-helix residue disturbs the facing of the N-terminal loop) [Alquezar 2017]; T44P (site-directed mutagenesis of an alpha-helix residue facing the N-terminal loop, the mutation can compensate the structural difference between enzymes CsSesquiTPS7 and CsSesquiTPS6b, both producing beta-caryophyllene and alpha-humulene) [Alquezar 2017]
Cloning in Citrus sinensis: gene CsSesquiTPS6b, DNA and amino acid sequence determination and analysis, sequence comparisons and phylogenetic analysis, the enzyme encoded by CsSesquiTPS6a produces exclusively beta-caryophyllene, while the enzyme encoded by CsSesquiTPS6b and CsSesquiTPS7 render higher amounts of beta-caryophyllene (about 73% or 75% of total, respectively) together with alpha-humulene (about 23% or 25% of total, respectively) [Alquezar 2017]; gene CsSesquiTPS6b, DNA and amino acid sequence determination and analysis, the enzyme encoded by CsSesquiTPS6a produces exclusively beta-caryophyllene, while the enzyme encoded by CsSesquiTPS6b and CsSesquiTPS7 render higher amounts of beta-caryophyllene (about 73% or 75% of total, respectively) together with alpha-humulene (about 23% or 25% of total, respectively) [Alquezar 2017]; gene CsSesquiTPS6c, DNA and amino acid sequence determination and analysis, the enzyme encoded by CsSesquiTPS6a produces exclusively beta-caryophyllene, while the enzyme encoded by CsSesquiTPS6b and CsSesquiTPS7 render higher amounts of beta-caryophyllene (about 73% or 75% of total, respectively) together with alpha-humulene (about 23% or 25% of total, respectively) [Alquezar 2017]
Reaction and mechanism in Piper nigrum: (2E,6E)-farnesyl diphosphate = (+)-beta-caryophyllene + diphosphate (possible mechanism of sesquiterpene synthases from Piper nigrum, the reaction mechanism includes a 1,10-ring closure, overview) [Jin 2018]
Natural substrates and products in Piper nigrum: (2E,6E)-farnesyl diphosphate -> beta-caryophyllene + diphosphate (the enzyme stereochemistry is not determined in the publication) [Jin 2018]; the enzyme encoded by gene TPS1 produces beta-caryophyllene as a main product and humulene as a minor compound, and thus is named caryophyllene synthase (PnCPS) [Jin 2018]
Substrates and products in Piper nigrum: (2E,6E)-farnesyl diphosphate -> beta-caryophyllene + diphosphate (the enzyme stereochemistry is not determined in the publication, the reaction mechanism includes a 1,10-ring closure) [Jin 2018]; steady-state kinetic parameters are determined using malachite green phosphate assay [Jin 2018]
KM in Piper nigrum: Michaelis-Menten steady-state kinetics [Jin 2018]; 0.0211 mM for (2E,6E)-farnesyl diphosphate (pH not specified in the publication, 30°C, recombinant His-tagged enzyme) [Jin 2018]
kcat in Piper nigrum: 0.455 s-1 for (2E,6E)-farnesyl diphosphate (pH not specified in the publication, 30°C, recombinant His-tagged enzyme) [Jin 2018]
kcat/KM in Piper nigrum: 21.6 mM-1 s-1 for (2E,6E)-farnesyl diphosphate (pH not specified in the publication, 30°C, recombinant His-tagged enzyme) [Jin 2018]
Function in Piper nigrum: evolution (the cyclization process catalyzed by PnTPSs follows a 1,10-closure mechanism assuming that the present PnTPSs have evolved from a common ancestor) [Jin 2018]; metabolism (GC/MS profiling of terpenes from immature black pepper fruit, accumulation of beta-caryophyllene, the major sesquiterpene in peppercorn, changes from 46% to 70% as fruits ripen) [Jin 2018]
Source tissue in Piper nigrum: fruit (unripe peppercorn is subjected to the Illumina transcriptome sequencing, young, unripe, and ripe fruits. GC/MS profiling of terpenes from immature black pepper fruit, accumulation of beta-caryophyllene, the major sesquiterpene in peppercorn, changes from 46% to 70% as fruits ripen) [Jin 2018]; leaf (low level) [Jin 2018]; stem (high level) [Jin 2018]
Subunits in Piper nigrum: x * 64900, about, sequence calculation [Jin 2018]
Temperature optimum in Piper nigrum: 30 °C (assay at) [Jin 2018]
Cloning in Piper nigrum: gene TPS1, DNA and amino acid sequence determination and analysis, sequence comparisons and phylogenetic analysis and tree, the enzyme encoded by gene TPS1 produces beta-caryophyllene as a main product and humulene as a minor compound, and thus is named caryophyllene synthase (PnCPS), illumina transcriptome sequencing of unripe peppercorn identifiying sesquiterpene synthases (sesqui-TPSs), recombinant expression of His-tagged enzyme TPS1 in Escherichia coli strain Rosetta 2(DE3) [Jin 2018]
Purification in Piper nigrum: recombinant His-tagged enzyme TPS1 from Escherichia coli strain Rosetta 2(DE3) by nickel affinity chromatography, desalting gel filtration, and ultrafiltration [Jin 2018]
Natural substrates and products in Ocimum kilimandscharicum: (2E,6E)-farnesyl diphosphate -> beta-caryophyllene + diphosphate [Jayaramaiah 2016]
Substrates and products in Ocimum kilimandscharicum: (2E,6E)-farnesyl diphosphate -> beta-caryophyllene + diphosphate (the enzyme stereochemistry is not determined in the publication. Recombinant enzyme OkBCS converts farnesyl diphosphate to beta-caryophyllene as a major product (94%) and 6% alpha-humulene) [Jayaramaiah 2016]; enzyme OkBCS is not active with geranyl diphosphate (GPP) as substrate, besides a weak hydrolysis activity converting GPP to geraniol, identification of substrates and products by GC-MS analysis [Jayaramaiah 2016]
Metals and ions in Ocimum kilimandscharicum: Mg2+ (required) [Jayaramaiah 2016]
KM in Ocimum kilimandscharicum: steady state kinetics [Jayaramaiah 2016]; 0.1255 mM for (2E,6E)-farnesyl diphosphate (pH not specified in the publication, 30°C, recombinant His-tagged enzyme) [Jayaramaiah 2016]
kcat in Ocimum kilimandscharicum: 4.06 s-1 for (2E,6E)-farnesyl diphosphate (pH not specified in the publication, 30°C, recombinant His-tagged enzyme) [Jayaramaiah 2016]
Function in Ocimum kilimandscharicum: evolution (the enzyme belongs to typical class of sesquiterpene synthases from angiosperms, clade TPS-a. Across five Ocimum species, OkBCS shows the highest expression in Ocimum kilimandscharicum followed by Ocimum americanum, Ocimum tenuiflorum, and Ocimum gratissimum while Ocimum basilicum hadve trace levels) [Jayaramaiah 2016]; physiological function (agro-infiltration based transient expression manipulation with OkBCS overexpression and silencing confirms its role in beta-caryophyllene biosynthesis) [Jayaramaiah 2016]
Source tissue in Ocimum kilimandscharicum: flower (high enzyme expression level) [Jayaramaiah 2016]; leaf (high enzyme expression level) [Jayaramaiah 2016]; expression variation of OkBCS well corroborate with beta-caryophyllene levels in different tissues from five Ocimum species [Jayaramaiah 2016]
Variants in Ocimum kilimandscharicum: gene OkBCS silencing in Ocimum kilimandscharicum plants via Agrobacterium tumefaciens strain GV3101 mediated transfection. beta-Caryophyllene and alpha-humulene levels decrease by about 20% in silenced plants compared to controls. The silencing effect is more prominent in systemic leaves with 95% reduction in OkBCS transcripts against 51% decrease in local leaves [Jayaramaiah 2016]
Subunits in Ocimum kilimandscharicum: x * 63600, about, sequence calculation [Jayaramaiah 2016]
Temperature optimum in Ocimum kilimandscharicum: 30 °C (assay at) [Jayaramaiah 2016]
pI in Ocimum kilimandscharicum: 5.66 (sequence calculation) [Jayaramaiah 2016]
Cloning in Ocimum kilimandscharicum: gene OkBCS, DNA and amino acid sequence determination and analysis, sequence comparisons and phylogenetic tree, quantitative RT-PCR expression analysis, recombinant expression of C-terminally His6-tagged enzyme in Escherichia coli TOP10 cells, transient overexpression in Ocimum kilimandscharicum via Agrobacterium tumefaciens strain GV3101 mediated transfection [Jayaramaiah 2016]
Purification in Ocimum kilimandscharicum: recombinant C-terminally His6-tagged enzyme from Escherichia coli TOP10 cells by nickel affinity chromatography to homogeneity [Jayaramaiah 2016]
Natural substrates and products in Rhodomyrtus tomentosa: (2E,6E)-farnesyl diphosphate -> beta-caryophyllene + diphosphate [He 2018]
Function in Rhodomyrtus tomentosa: evolution (isozyme RtTPS1 contains all the conserved domains of the TPS family, including the RR(P)X8W, RXR, and DDXXD (X is any amino acid) motifs, and absolutely conserved arginine, cysteine and histidine residues in active-site) [He 2018]; evolution (isozyme RtTPS3 contains all the conserved domains of the TPS family, including the RR(P)X8W, RXR, and DDXXD (X is any amino acid) motifs, and absolutely conserved arginine, cysteine and histidine residues in active-site) [He 2018]; metabolism (putative alpha-pinene and beta-caryophyllene biosynthesis pathway) [He 2018]; isozymes RtTPS1-4 mainly produce (+)-alpha-pinene and (+)-beta-pinene, as well as small amounts of (-)-alpha-pinene and (-)-beta-pinene with geranyl diphosphate, while RtTPS1 and RtTPS3 are also active with farnesyl diphosphate, producing beta-caryophyllene (65.71% for RtTPS1 and 93.05% for RtTPS3), along with a smaller amount of alpha-humulene (4.29% for RtTPS1 and 6.95% for RtTPS3). alpha/beta-Pinene, beta-caryophyllene, and alpha-humulene constitute the major active components in Rhodomyrtus tomentosa. Among them, (+)-alpha-pinene and beta-caryophyllene are most abundant in the leaves [He 2018]; isozymes RtTPS1-4 mainly produce (+)-alpha-pinene and (+)-beta-pinene, as well as small amounts of (-)-alpha-pinene and (-)-beta-pinene with GPP, while RtTPS1 and RtTPS3 are also active with FPP, producing beta-caryophyllene (65.71% for RtTPS1 and 93.05% for RtTPS3), along with a smaller amount of alpha-humulene (4.29% for RtTPS1 and 6.95% for RtTPS3). alpha/beta-Pinene, beta-caryophyllene, and alpha-humulene constitute the major active components in Rhodomyrtus tomentosa. Among them, (+)-alpha-pinene and beta-caryophyllene are most abundant in the leaves [He 2018]
Localisation in Rhodomyrtus tomentosa: cytosol (isozyme RtTPS1 contains no typical N-terminal transit peptide (62-64aa)) [He 2018]; cytosol (isozyme RtTPS3 contains no typical N-terminal transit peptide (62-64aa)) [He 2018]
Source tissue in Rhodomyrtus tomentosa: leaf (higher beta-caryophyllene contents in mature leaves compared to young leaves) [He 2018]; isozyme expression patterns, overview [He 2018]
pH optimum in Rhodomyrtus tomentosa: 7 (assay at) [He 2018]
Temperature optimum in Rhodomyrtus tomentosa: 30 °C (assay at) [He 2018]
Cloning in Rhodomyrtus tomentosa: gene TPS1, sequence comparisons and phylogenetic tree, isozyme TPS1 RT-PCR expression analysis, recombinant expression of His-tagged isozyme in Escherichia coli strain BL21(DE3) [He 2018]; gene TPS3, sequence comparisons and phylogenetic tree, isozyme TPS3 RT-PCR expression analysis, recombinant expression of His-tagged isozyme in Escherichia coli strain BL21(DE3) [He 2018]
Purification in Rhodomyrtus tomentosa: recombinant His-tagged isozyme from Escherichia coli strain BL21(DE3) by nickel affinity chromatography [He 2018]
Natural substrates and products in Daucus carota subsp. carota: (2E,6E)-farnesyl diphosphate -> (+)-beta-caryophyllene + diphosphate [Yahyaa 2015]
Metals and ions in Daucus carota subsp. carota: Mg2+ (required) [Yahyaa 2015]; Mn2+ (required) [Yahyaa 2015]
Function in Daucus carota subsp. carota: evolution (gene WtDcTPS1 exhibits highly conserved sequences of plant TPSs including the asparate-rich motif DDxxD and the RxR motif, both of which are involved in catalysis) [Yahyaa 2015]; monoterpene contents comparisons of different wild accessions of carrot. In cell-free extracts from carrot fruit pericarp of wild accession 23727, the monoterpenes contained are geraniol, sabinene, limonene, alpha-pinene, beta-pinene, beta-myrcene, and alpha-phellandrene and the sesquiterpenes are E-beta-caryophellene, E-beta-farnesene, and alpha-humelene [Yahyaa 2015]
Source tissue in Daucus carota subsp. carota: flower [Yahyaa 2015]; fruit [Yahyaa 2015]; leaf [Yahyaa 2015]; tissue expression analysis of enzyme TPS1. The highest expression of WtDcTPS1 gene occurs in the fruits, whereas the lowest transcript levels are observed in the flowers, fruit pericarp, and roots. The expression level of the WtDcTPS1 gene in the fruits of the wild type carrot accession 23727 is 40fold higher than that found in the roots, leaves, flowers, and pericarp [Yahyaa 2015]; pericarp [Yahyaa 2015]; root [Yahyaa 2015]
pH optimum in Daucus carota subsp. carota: 7 (assay at) [Yahyaa 2015]
Temperature optimum in Daucus carota subsp. carota: 30 °C (assay at) [Yahyaa 2015]
Cloning in Daucus carota subsp. carota: gene DcTPS1, cloned from wild Daucus carrota carota fruits (accession 23727), unrooted neighbor-joining phylogenetic tree, recombinant expression of C-terminally His6-tagged enzyme in Escherichia coli strain BL21(DE3) [Yahyaa 2015]
Purification in Daucus carota subsp. carota: recombinant C-terminally His6-tagged enzyme from Escherichia coli strain BL21(DE3) by nickel affinity chromatography [Yahyaa 2015]
Natural substrates and products in Vitis vinifera: (2E,6E)-farnesyl diphosphate -> (+)-beta-caryophyllene + diphosphate [Salvagnin 2016]
Substrates and products in Vitis vinifera: enzyme VGwECar2 catalyzes the cyclization of farnesyl diphosphate to both beta-caryophyllene and alpha-humulene, plus a small amount of germacrene D, GC-MS analysis [Salvagnin 2016]
KM in Vitis vinifera: 0.0314 mM for (2E,6E)-farnesyl diphosphate (recombinant enzyme, pH 7.0, 30°C) [Salvagnin 2016]
kcat in Vitis vinifera: 0.19 s-1 for (2E,6E)-farnesyl diphosphate (recombinant enzyme, pH 7.0, 30°C) [Salvagnin 2016]
kcat/KM in Vitis vinifera: 6.1 mM-1 s-1 for (2E,6E)-farnesyl diphosphate (recombinant enzyme, pH 7.0, 30°C) [Salvagnin 2016]
Function in Vitis vinifera: evolution (in grapevine five genes are known to code for beta-caryophyllene synthases, but only one of them, VvGwECar2, is actually expressed in all plant tissues and therefore accounts for most of the volatile production in vegetative parts and berries, although in flowers two other genes, VvGwECar1 and VvPNECar2, seem to play a big role) [Salvagnin 2016]; physiological function (the TPS enzyme (VvGwECar2) is responsible for most of the production of E-(beta)-caryophyllene in grapevine (VvGwECar2). It might play a key role in the plant regulation machinery) [Salvagnin 2016]
Localisation in Vitis vinifera: cytoplasm [Salvagnin 2016]
Source tissue in Vitis vinifera: berry [Salvagnin 2016]
Variants in Vitis vinifera: the enzyme from transgenic Arabidopsis thalina plants shows, in contrast with the behavior of the enzyme in vitro, no trace of germacrene D production. A low thujopsene production, also a higher selectivity for E-(beta)-caryophyllene production: the headspace of the modified plants is indeed dominated by alpha-humulene, thujopsene and E-(beta)-caryophyllene, in a 1:0.75:5 mass ratio (average). But a great variation in sesquiterpenes quantity among the different lines is observed, probably because of the difference in T-DNA copy number and expression. Overall, plants increase the E-(beta)-caryophyllene emission in the headspace collection by 8fold compared to Col-0 control plants. In grapevine VvGwECar2 overexpression result in higher E-(beta)-caryophyllene emissions. No differences in plant phenotypes or growth speed are observed [Salvagnin 2016]
pH optimum in Vitis vinifera: 7.8 (recombinant enzyme) [Salvagnin 2016]
Temperature optimum in Vitis vinifera: 30 °C (assay at) [Salvagnin 2016]
Cloning in Vitis vinifera: gene VvGwECar2, recombinant overexpression in Escherichia coli strain BL21-CodonPlus(DE3)-RIPL, and transgenic recombinant overexpression under the control of cauliflower mosaic virus (CaMV) 35S promoter n the cytoplasm of Arabidopsis thaliana ecotype Col-0 and Vitis vinifera. In Arabidopsis thaliana, the stable enzyme expression changes the plant head space release, showing a higher selectivity for E-(beta)-caryophyllene, but also the production of thujopsene instead of germacrene D. Overall, plants increase the E-(beta)-caryophyllene emission in the headspace collection by 8fold compared to Col-0 control plants. In grapevine VvGwECar2 overexpression result in higher E-(beta)-caryophyllene emissions. Quantitative RT-PCR expression analysis [Salvagnin 2016]
Substrates and products in Streptomyces griseus: (2E,6E)-farnesyl diphosphate + H2O -> (+)-beta-caryophyllene + diphosphate [Nakano 2011]
Metals and ions in Streptomyces griseus: Mg2+ (more than 5 mM MgCl2 is required for maximum activity. The enzyme reaction is unable to proceed without MgCl2) [Nakano 2011]; Mn2+ (38% activity (relative to the activity in the presence of Mg2+) is retained in the presence of 5 mM Mn2+) [Nakano 2011]; no activity is observed for Fe2+, Co2+, Zn2+, Ni2+, or Cu2+ [Nakano 2011]
KM in Streptomyces griseus: 0.0000956 mM for (2E,6E)-farnesyl diphosphate (at pH 7.5 and 30°C in the presence of 5 mM MgCl2) [Nakano 2011]
kcat in Streptomyces griseus: 0.025 s-1 for (2E,6E)-farnesyl diphosphate (at pH 7.5 and 30°C in the presence of 5 mM MgCl2) [Nakano 2011]
Source tissue in Streptomyces griseus: mycelium [Nakano 2011]
Subunits in Streptomyces griseus: x * 41000, SDS-PAGE [Nakano 2011]
Molecular weight in Streptomyces griseus: 41000 Da (x * 41000, SDS-PAGE) [Nakano 2011]
pH optimum in Streptomyces griseus: 7.5 (at 30°C) [Nakano 2011]
Temperature optimum in Streptomyces griseus: 30 °C (at pH 7.5) [Nakano 2011]
Cloning in Streptomyces griseus: expressed in Streptomyces lividans strain TK21 and as N-terminally histidine-tagged enzyme in Escherichia coli BL21(DE3) cells [Nakano 2011]
Purification in Streptomyces griseus: Ni-NTA column chromatography [Nakano 2011]
Natural substrates and products in Phaseolus lunatus: (2E,6E)-farnesyl diphosphate -> (+)-beta-caryophyllene + diphosphate [Li 2017]
Substrates and products in Phaseolus lunatus: the recombinant enzyme catalyses the formation of a major product (E)-beta-caryophyllene (82%) and a minor product alpha-humulene (18%) from farnesyl diphosphate [Li 2017]
Function in Phaseolus lunatus: evolution (the enzyme belongs to the terpene synthase family, TPS-a subfamily) [Li 2017]; physiological function ((E)-beta-caryophyllene synthase is a possible key enzyme of plant defence) [Li 2017]
Expression in Phaseolus lunatus: up-regulated (enzyme PlCAHS transcript is significantly upregulated in leaves after treatment with spider mites and alamethicin (ALA) suggesting its ecological function in plant defence) [Li 2017]
Source tissue in Phaseolus lunatus: leaf [Li 2017]
Subunits in Phaseolus lunatus: x * 67950, sequence calculation [Li 2017]
Cloning in Phaseolus lunatus: gene PlCAHS, DNA and amino acid sequence determination and analysis,sequence comparisons and phylogenetic analysis, real time quantitative PCR expression analysis, recombinant expression in Escherichia coli strain BL21(DE3) [Li 2017]
Natural substrates and products in Zea perennis: (2E,6E)-farnesyl diphosphate -> (+)-beta-caryophyllene + diphosphate [Yang 2016]
Substrates and products in Zea perennis: (2E,6E)-farnesyl diphosphate -> (+)-beta-caryophyllene + diphosphate [Yang 2016]
Function in Zea perennis: metabolism beta-caryophyllene is produced via the mevalonate (MVA)-mediated pathway, overview [Yang 2016]
Variants in Zea perennis: production of beta-caryophyllene by assembling a biosynthetic pathway in an engineered Escherichia coli strain of which phosphoglucose isomerase gene has been deleted. The 1-deoxy-D-xylulose 5-phosphate (DXP) or heterologous mevalonate (MVA) pathways are employed. Geranyl diphosphate synthase (GPPS2 gene from Abies grandis), glucose-6-phosphate dehydrogenase (G6PDH gene), and beta-caryophyllene synthase genes are co-overexpressed in the engineered strain. The final genetically modified strain, YJM59, produces 220 mg/l of beta-caryophyllene in flask culture. Evaluation of fed-batch fermentation for the production of beta-caryophyllene. After induction for 60 h, the YJM59 strain produces beta-caryophyllene at a concentration of 1520 mg/l. The volumetric production fermented in the aerobic fed-batch is 0.34 mg/(l/h/OD600) and the conversion efficiency of glucose to beta-caryophyllene (gram to gram) is 1.69%. Method evaluation with beta-caryophyllene synthases from different origins, QHS1 from Artemisia annua is the most effective of the three enzymes, compared to TPS21 from Arabidopsis thaliana and TPS23 from Zea perennis. Substrate channeling Zea perennis [Yang 2016]
Temperature optimum in Zea perennis: 30 in vivo assay at [Yang 2016]
Cloning in Zea perennis: gene tps23, recombinant overexpression in Escherichia coli strain YJM59, coexpression with geranyl diphosphate synthase (GPPS2 gene from Abies grandis), glucose-6-phosphate dehydrogenase (G6PDH gene) from plasmid pACY-mvaE-mvaS-QHS1-GPPS2-G6PDH [Yang 2016]
Application in Zea perennis: biofuel production acute demand for high-density fuels has provided the impetus to pursue biosynthetic methods to produce b-caryophyllene from reproducible sources. Contribution by recombinant production of beta-caryophyllene by assembling a biosynthetic pathway in an engineered Escherichia coli strain [Yang 2016]
Substrates and products in Streptomyces griseus IFO 13350: (2E,6E)-farnesyl diphosphate + H2O -> (+)-beta-caryophyllene + diphosphate [Nakano 2011]

Enzyme: EC 4.2.3.89: (+)-beta-caryophyllene synthase.
Class: Lyases > Carbon-oxygen lyases > Acting on phosphates
Synonyms: GcoA
KEGG pathways: Biosynthesis of secondary metabolites; Sesquiterpenoid and triterpenoid biosynthesis
MetaCyc pathways: beta-caryophyllene biosynthesis; oleoresin sesquiterpene volatiles biosynthesis
Protein in Citrus sinensis: A0A067G476, A0A290U6M8, A0A290U6M9 (A0A067G476: i.e. Citrus aurantium var. sinensis, pineapple sweet orange; A0A290U6M8: i.e. Citrus aurantium var. sinensis, pineapple sweet orange; A0A290U6M9: i.e. Citrus aurantium var. sinensis, pineapple sweet orange) [Alquezar 2017]
Names used in Citrus sinensis: beta-caryophyllene synthase [Alquezar 2017]; CsSesquiTPS6a [Alquezar 2017]; CsSesquiTPS6b [Alquezar 2017]; CsSesquiTPS6c [Alquezar 2017]; SQS6a [Alquezar 2017]; SQS6b [Alquezar 2017]; SQS7 [Alquezar 2017]
Protein in Piper nigrum: TPS1 (A0A1V0E492) (from garden of Prince of Songkla University, Thailand) [Jin 2018]
Names used in Piper nigrum: cf. EC 4.2.3.57 [Jin 2018]; PnCPS [Jin 2018]; PnTPS1 [Jin 2018]
Protein in Ocimum kilimandscharicum: A0A0E3KJK7 [Jayaramaiah 2016]
Names used in Ocimum kilimandscharicum: BCS [Jayaramaiah 2016]; cf. EC 4.2.3.57 [Jayaramaiah 2016]; OkBCS [Jayaramaiah 2016]
Protein in Rhodomyrtus tomentosa: A0A385J6X8, A0A385J6Y9 [He 2018]
Names used in Rhodomyrtus tomentosa: cf. EC 4.2.3.57 [He 2018]; RtTPS1 [He 2018]; RtTPS3 [He 2018]; TPS1 [He 2018]; TPS3 [He 2018]
Protein in Daucus carota subsp. carota: from North Golan [Yahyaa 2015]
Names used in Daucus carota subsp. carota: DcTPS1 [Yahyaa 2015]; TPS1 [Yahyaa 2015]; WtDcTPS [Yahyaa 2015]
Protein in Vitis vinifera: studied in [Salvagnin 2016]
Names used in Vitis vinifera: E-(beta)-caryophyllene synthase [Salvagnin 2016]; VvGwECar2 [Salvagnin 2016]
Protein in Streptomyces griseus: studied in [Nakano 2011]
Names used in Streptomyces griseus: GcoA [Nakano 2011]
Protein in Phaseolus lunatus: A0A2K8GLY5 [Li 2017]
Names used in Phaseolus lunatus: (E)-beta-caryophyllene synthase [Li 2017]; PlCAHS [Li 2017]
Protein in Zea perennis: tps23 (B2C4D8) (i.e Euchlaena perennis) [Yang 2016]
Names used in Zea perennis: tps23 [Yang 2016]
Protein in Streptomyces griseus IFO 13350: studied in [Nakano 2011]

References:
[Nakano 2011] Nakano, C.; Horinouchi, S.; Ohnishi, Y. Characterization of a novel sesquiterpene cyclase involved in (+)-caryolan-1-ol biosynthesis in Streptomyces griseus (2011), J. Biol. Chem., 286, 27980-27987.
[Jin 2018] Jin, Z.; Kwon, M.; Lee, A.R.; Ro, D.K.; Wungsintaweekul, J.; Kim, S.U. Molecular cloning and functional characterization of three terpene synthases from unripe fruit of black pepper (Piper nigrum) (2018), Arch. Biochem. Biophys., 638, 35-40 .
[Jayaramaiah 2016] Jayaramaiah, R.H.; Anand, A.; Beedkar, S.D.; Dholakia, B.B.; Punekar, S.A.; Kalunke, R.M.; Gade, W.N.; Thulasiram, H.V.; Giri, A.P. Functional characterization and transient expression manipulation of a new sesquiterpene synthase involved in beta-caryophyllene accumulation in Ocimum (2016), Biochem. Biophys. Res. Commun., 473, 265-271 .
[Alquezar 2017] Alquezar, B.; Rodriguez, A.; de la Pena, M.; Pena, L. Genomic analysis of terpene synthase family and functional characterization of seven sesquiterpene synthases from Citrus sinensis (2017), Front. Plant Sci., 8, 1481 .
[He 2018] He, S.M.; Wang, X.; Yang, S.C.; Dong, Y.; Zhao, Q.M.; Yang, J.L.; Cong, K.; Zhang, J.J.; Zhang, G.H.; Wang, Y.; Fan, W. De novo transcriptome characterization of Rhodomyrtus tomentosa leaves and identification of genes involved in alpha/beta-pinene and beta-caryophyllene biosynthesis (2018), Front. Plant Sci., 9, 1231 .
[Yahyaa 2015] Yahyaa, M.; Tholl, D.; Cormier, G.; Jensen, R.; Simon, P.W.; Ibdah, M. Identification and characterization of terpene synthases potentially involved in the formation of volatile terpenes in carrot (Daucus carota L.) Roots (2015), J. Agric. Food Chem., 63, 4870-4878 .
[Li 2017] Li, F.; Fu, N.; Zhou, J.; Wang, G. Functional characterization of (E)-beta-caryophyllene synthase from lima bean and its up-regulation by spider mites and alamethicin (2017), J. Integr. Agric., 16, 2231-2238 .
[Salvagnin 2016] Salvagnin, U.; Carlin, S.; Angeli, S.; Vrhovsek, U.; Anfora, G.; Malnoy, M.; Martens, S. Homologous and heterologous expression of grapevine E-(beta)-caryophyllene synthase (VvGwECar2) (2016), Phytochemistry, 131, 76-83 .
[Yang 2016] Yang, J.; Li, Z.; Guo, L.; Du, J.; Bae, H. Biosynthesis of beta-caryophyllene, a novel terpene-based high-density biofuel precursor, using engineered Escherichia coli (2016), Renewable Energy, 99, 216-223 .